Galactose metabolism in Acinetobacter baumannii AB0057
Subsystem of Curated model of A. baumannii AB0057 (BioModels MODEL2406250011), a genome-scale metabolic model of Acinetobacter baumannii AB0057. It holds 3 reactions and 7 genes.

1. 2-dehydro-3-deoxy-6-phosphogalactonate aldolase, EC 4.1.2.21, 4.1.2.55
   2-Dehydro-3-deoxy-D-galactonate 6-phosphate <-> Glyceraldehyde 3-phosphate + pyruvate  (cytoplasm)
   Genes: g.1744.peg.1552

2. UTP-glucose-1-phosphate uridylyltransferase (irreversible), EC 2.7.7.9, 2.7.7.64
   D-Glucose 1-phosphate + proton + UTP <-> Diphosphate + UDPglucose  (cytoplasm)
   Genes: g.1744.peg.916

3. UDPglucose 4-epimerase, EC 5.1.3.2
   UDPglucose <-> UDP-D-galactose(2-)  (cytoplasm)
   Genes: g.1744.peg.904 or g.1744.peg.1080 or g.1744.peg.914 or g.1744.peg.238 or g.1744.peg.627